Curated chemical-gene interactions, Comparative Toxicogenomics Database
Organism: Homo sapiens

The compound results in decreased activity of protein:
- GSTA1, GSTM1, GSTP1 (PMID 8620581)

Compound: 2-allylphenol (MeSH C099328)
